Pathway figure: Schematic anti-inflammatory signaling pathways activated by nAChR A7
Paper: Modulatory effects of α7 nAChRs on the immune system and its relevance for CNS disorders. Hans O. Kalkman, et al. Cell Mol Life Sci. 2016;73:2511-2530. PMC4894934, Fig. 1

Caption: Schematic anti-inflammatory signaling pathways activated by nAChR α7. Stimulation of nAChR α7 activates Jak2 leading to inhibition of NFκB and GSK3 but also to CREB activation. A separate signaling cascade involves activation of PKA and AKT enabling the nuclear translocation of Nrf2 (NFE2L2), which drives expression of HMOX1 (HO-1). This pathway elicits potent anti-inflammatory and neuroprotective effects
